Reaction: ATP:pantothenate 4'-phosphotransferase
KEGG reaction R04391

Equation:
ATP + N-((R)-Pantothenoyl)-L-cysteine <=> ADP + (R)-4'-Phosphopantothenoyl-L-cysteine

Compounds:
* ATP (C00002, C10H16N5O13P3)
* ADP (C00008, C10H15N5O10P2)
* N-((R)-Pantothenoyl)-L-cysteine (C04079, C12H22N2O6S)
* (R)-4'-Phosphopantothenoyl-L-cysteine (C04352, C12H23N2O9PS)

Substrate-product pairs:
* ATP / ADP (RC00002)
* N-((R)-Pantothenoyl)-L-cysteine / (R)-4'-Phosphopantothenoyl-L-cysteine (RC00017)

Pathways:
* Pantothenate and CoA biosynthesis (map00770)

Enzymes:
* pantothenate kinase (EC 2.7.1.33)

Orthologs:
* type I pantothenate kinase (coaA, K00867): E. coli coaA
* biotin---[acetyl-CoA-carboxylase] ligase / type III pantothenate kinase (birA-coaX, K01947)
* type III pantothenate kinase (coaX, K03525)
* type II pantothenate kinase (PANK1_2_3, CAB1, K09680): human PANK1, PANK4, PANK3, PANK2; budding yeast CAB1; Arabidopsis PANK1
